GINsim logical model, repository ch4perone/HaveFunWithSysBio: microenv_test (part 3 of 3)

construction parameters:
    Regulatory graph: default_name
    Simulation strategy: 0
    Updating policy: Synchronous    Initial states: 
        *  *  *  *  *  *  *  *  *  *  M1  M1  M1  M1  M1  M1  M1  M1  0
    Inputs: ALL

- s0000001011111111110: otherwise 0
   inputs: s0000001000111111110 (regulates), s1000001000111111110 (regulates), s0010001000111111110 (regulates), s1010001000111111110 (regulates), s0000011000111111110 (regulates), s1000011000111111110 (regulates), s0010011000111111110 (regulates), s1010011000111111110 (regulates), s0000001100111111110 (regulates), s1000001100111111110 (regulates), s0010001100111111110 (regulates), s1010001100111111110 (regulates), s1000001010111111110 (regulates), s0010001010111111110 (regulates), s1010001010111111110 (regulates), s0000011100111111110 (regulates), s1000011100111111110 (regulates), s0010011100111111110 (regulates), s1010011100111111110 (regulates), s1000011010111111110 (regulates), s0010011010111111110 (regulates), s1010011010111111110 (regulates), s0000001110111111110 (regulates), s1000001110111111110 (regulates), s0010001110111111110 (regulates), s1010001110111111110 (regulates), s0000011110111111110 (regulates), s1000011110111111110 (regulates), s0010011110111111110 (regulates), s1010011110111111110 (regulates)
- s0000000111111111110: otherwise 0
   inputs: s0101100100111111110 (regulates), s1101100100111111110 (regulates), s0111100100111111110 (regulates), s1111100100111111110 (regulates), s0101100010111111110 (regulates), s1101100010111111110 (regulates), s0111100010111111110 (regulates), s1111100010111111110 (regulates), s0101100110111111110 (regulates), s1101100110111111110 (regulates), s1111100110111111110 (regulates), s0111100110111111110 (regulates), s0111000101111111110 (regulates), s1111000101111111110 (regulates), s0101100101111111110 (regulates), s1101100101111111110 (regulates), s1111000011111111110 (regulates), s0111000011111111110 (regulates), s0111100101111111110 (regulates), s1111100101111111110 (regulates), s1101100011111111110 (regulates), s0101100011111111110 (regulates), s0111100011111111110 (regulates), s1111100011111111110 (regulates), s0111000111111111110 (regulates), s1111000111111111110 (regulates), s1101100111111111110 (regulates), s0101100111111111110 (regulates), s0111100111111111110 (regulates), s1111100111111111110 (regulates)
- s1000000111111111110: otherwise 0
   inputs: s0101000101111111110 (regulates), s1101000101111111110 (regulates), s1101000011111111110 (regulates), s0101000011111111110 (regulates), s0101000111111111110 (regulates), s1101000111111111110 (regulates)
- s0100000111111111110: otherwise 0
   inputs: s0111000100111111110 (regulates), s1111000100111111110 (regulates), s0111000010111111110 (regulates), s1111000010111111110 (regulates), s0111000110111111110 (regulates), s1111000110111111110 (regulates)
- s1100000111111111110: otherwise 0
   inputs: s0101000100111111110 (regulates), s1101000100111111110 (regulates), s0101000010111111110 (regulates), s1101000010111111110 (regulates), s0101000110111111110 (regulates), s1101000110111111110 (regulates)
- s0000011011111111110: otherwise 0
   inputs: s0000001010111111110 (regulates), s0000011010111111110 (regulates)
- s1101101011111111110: otherwise 0
   inputs: s0000000000111111110 (regulates), s1000000000111111110 (regulates), s0000010000111111110 (regulates), s1000010000111111110 (regulates), s0000000100111111110 (regulates), s1000000100111111110 (regulates), s0000000010111111110 (regulates), s1000000010111111110 (regulates), s0000010100111111110 (regulates), s1000010100111111110 (regulates), s0000010010111111110 (regulates), s1000010010111111110 (regulates), s0000000110111111110 (regulates), s1000000110111111110 (regulates), s0000010110111111110 (regulates), s1000010110111111110 (regulates)
- s0101101011111111110: otherwise 0
   inputs: s1010000000111111110 (regulates), s1010010000111111110 (regulates), s1010000100111111110 (regulates), s0010000010111111110 (regulates), s1010000010111111110 (regulates), s1010010100111111110 (regulates), s0010010010111111110 (regulates), s1010010010111111110 (regulates), s0010000110111111110 (regulates), s1010000110111111110 (regulates), s0010010110111111110 (regulates), s1010010110111111110 (regulates)
- s0000100111111111110: otherwise 0
   inputs: s0001000011111111110 (regulates), s0011000011111111110 (regulates), s1011000011111111110 (regulates), s0001100011111111110 (regulates), s1001100011111111110 (regulates), s0011100011111111110 (regulates), s1011100011111111110 (regulates)
- s1000100111111111110: otherwise 0
   inputs: s1001000011111111110 (regulates)
- s0111101011111111110: otherwise 0
   inputs: s0010000000111111110 (regulates), s0010010000111111110 (regulates), s0010000100111111110 (regulates), s0010010100111111110 (regulates)
- s0001100111111111110: otherwise 0
   inputs: s1001100100111111110 (regulates), s1011100100111111110 (regulates), s0001100010111111110 (regulates), s1001100010111111110 (regulates), s0011100010111111110 (regulates), s1011100010111111110 (regulates), s0001100110111111110 (regulates), s1001100110111111110 (regulates), s0001000101111111110 (regulates), s0011100110111111110 (regulates), s1011100110111111110 (regulates), s1011000101111111110 (regulates), s1001100101111111110 (regulates), s1011100101111111110 (regulates), s0001000111111111110 (regulates), s0011000111111111110 (regulates), s1011000111111111110 (regulates), s1001100111111111110 (regulates), s0011100111111111110 (regulates), s1011100111111111110 (regulates)
- s1001100111111111110: otherwise 0
   inputs: s1001000101111111110 (regulates), s1001000111111111110 (regulates)
- s1101100111111111110: otherwise 0
   inputs: s0001000100111111110 (regulates), s1001000100111111110 (regulates), s0001000010111111110 (regulates), s1001000010111111110 (regulates), s0001000110111111110 (regulates), s1001000110111111110 (regulates)
- s0101100111111111110: otherwise 0
   inputs: s1011000100111111110 (regulates), s0011000010111111110 (regulates), s1011000010111111110 (regulates), s0011000110111111110 (regulates), s1011000110111111110 (regulates)
- s0011100111111111110: otherwise 0
   inputs: s0001100100111111110 (regulates), s0011100100111111110 (regulates), s0011000101111111110 (regulates), s0001100101111111110 (regulates), s0011100101111111110 (regulates)
- s0111100111111111110: otherwise 0
   inputs: s0011000100111111110 (regulates)